A lipid-related gene of Caenorhabditis elegans (LIPID MAPS Proteome Database).

Domains: Frizzled; Frizzled/SFRP; Frizzled_dom; GPCR, family 2-like

This is mig-1, Protein MIG-1 (Caenorhabditis elegans).